Pathway figure: Review of the endocrine organ–like tumor hypothesis of cancer cachexia in pancreatic ductal adenocarcinoma
Paper: Review of the endocrine organ–like tumor hypothesis of cancer cachexia in pancreatic ductal adenocarcinoma. Ying-Chun Yu, et al. Front Oncol. 2022;12:1057930. PMC9713001, F2
Automatic matches of the figure's words to Homo sapiens gene names (unchecked): PSC, SLC7A5, HK1, HK2, SLC1A5, GFPT1, LDHA, GOT1, GOT2, GLS
Automatic matches of the figure's words to Mus musculus gene names (unchecked): Slc7a5, Hk1, Hk2, mct1, Slc1a5, Gfpt1, Ldha, Got1, Got2, Gls

Caption: Metabolism alterations in PDAC-CC. The upper panel shows that pancreatic ductal adenocarcinoma (PDAC)-derived cachexia (PDAC-CC) arises from the multi-stage progression of precursor lesions, known as pancreatic intraepithelial neoplasia (PanIN). PanINs are characterized by a continuum of increasingly stroma features (from low-grade dysplasia developing to high-grade desmoplasia). A desmoplastic response induced a fibro-inflammatory microenvironment, stimulating an aberrant metabolic response that is associated with cachexia. During early-stage PDAC, histology can be used to identify several distinct types of precursor lesions. The most common types are microscopic PanIN, low-grade (PanIN-1 and PanIN-2), and high-grade (PanIN-3). The progression to PanIN and to PDAC is associated with cachexia development. Multiple metabolic alterations follow the progression of cachexia, resulting in the reprogramming of glucose, amino acid, and lipid pathways. Metabolic alterations include nutrient scavenging pathway), such as glycolysis glutaminolysis, autophagy, proteolysis, lipid oxidation, and micropinocytosis (Most of them were upregulated during the development of cachexia). However, early-onset cachexia can arise independent of the PDAC stage, occurring in the pre-diagnostic PDAC stage. More than one-third of cancer patients were malnourished before chemotherapy, implying that the cachexia occurred early and followed a poor response to chemotherapy. Interestingly, some of cachexia occurs after the chemotherapy. The lower panel: The metabolic alterations, including increase glycolysis, glutaminolysis, lactate transport and autophagy … etc, in PDAC cell associated with PDAC-CC, primarily due to promote the expression in key enzymes (HK1/2, GFPT1, and LDHA) and transporters (GLUT1, MCT1/4, SLC7A5, and SLC1A5). The metabolic shift from the tricarboxylic acid (TCA) cycle and oxidative phosphorylation (OXPHOS) to aerobic glycolysis is tightly regulated. HK1/2, hexokinase; GFPT1, glutamine fructose 6-phosphate amidotransferase 1; LDHA, lactate dehydrogenase A; GLUT1, Glucose transporter 1; MCT1/4, monocarboxylate transporter 1/4; SLC7A5 (LAT1), neutral amino acid antiporter; SLC1A5, glutamine transporter.
